Category: ILC
Organism: Homo sapiens
Source: CellTypist, cell type

Members (56):
ADGRG3, AREG, CCL3, CCL5, CD160, CD3D, CD3E, CLIC3, CMC1, CST3, CTAG2, CXCL3, CXCR3, FCER1G, FCGR3A, FOXH1, FSTL4, GATA3, GNLY, GSTP1, GZMB, GZMK, HMOX1, HPGDS, IGFBP4, IGFBP7, IGHV7-4-1, IKZF3, IL4I1, IL7R, IRF8, KIT, KLRD1, KLRG1, LDB2, LST1, MYOM2, NKG7, PRDM16, PTGDS, RORC, S100A13, SCART1, SH2D1B, SOST, SPINK2, SPON2, SYCP1, TLE1, TRAV24
TRBV10-2, TRBV11-1, TYROBP, WNT16, XCL2, XCR1